Regulon: PUR regulon
Species: Shewanella sp MR-4
Database: RegPrecise 3
Biological process: Purine metabolism
Regulator family: [Other]
Regulog: PUR - Shewanellaceae
Regulator type: Transcription factor
Size: 9 genes in 4 operons
Method: comparative genomics reconstruction; positions are relative to the first gene's start codon

Regulated operons:
- guaB-guaA. Site: TATAATCCCGCCGCAATATT at -59 (score 4.5). Genes: guaB (Shewmr4_1234): Inosine-5'-monophosphate dehydrogenase (EC 1.1.1.205); guaA (Shewmr4_1235): GMP synthase [glutamine-hydrolyzing] (EC 6.3.5.2).
- purE-purK. Site: TATTATTCTGCGCCATGATG at -113 (score 4.8). Genes: purE (Shewmr4_2975): Phosphoribosylaminoimidazole carboxylase catalytic subunit (EC 4.1.1.21); purK (Shewmr4_2976): Phosphoribosylaminoimidazole carboxylase ATPase subunit (EC 4.1.1.21).
- gcvT-gcvH-gcvP. Site: TATAATTTCGCCGCATTTTA at -230 (score 5.6). Genes: gcvT (Shewmr4_3331): Aminomethyltransferase (glycine cleavage system T protein) (EC 2.1.2.10); gcvH (Shewmr4_3330): Glycine cleavage system H protein; gcvP (Shewmr4_3329): Glycine dehydrogenase [decarboxylating] (glycine cleavage system P protein) (EC 1.4.4.2).
- purM-purN. Site: TAGAATACCGCCGCATAAAA at -52 (score 5.6). Genes: purM (Shewmr4_2380): Phosphoribosylformylglycinamidine cyclo-ligase (EC 6.3.3.1); purN (Shewmr4_2381): Phosphoribosylglycinamide formyltransferase (EC 2.1.2.2).
